Organism: Escherichia coli K-12 MG1655
Source: RegulonDB 14.5
Location: 1844999-1848676, reverse strand
Promoter sequences: the transcription start is the capital letter

Genes in order:
1. ydjA (b1765): putative oxidoreductase YdjA
2. selD (b1764): selenide, water dikinase
3. topB (b1763): DNA topoisomerase III

Transcription units:
- selD, topB, from promoter selDp1, start -16 from selD, sequence ggaattcagacactctcacttatcacttcacggaatgagggttaccatacccggattgcaTtgacaggagatgtccatgag; ends at a mapped terminator. Strong evidence, PMID 1650339.
- selD, topB, from promoter selDp2, start -21 from selD, sequence gcgcaggaattcagacactctcacttatcacttcacggaatgagggttaccatacccggaTtgcattgacaggagatgtcc; ends at a mapped terminator. Strong evidence, PMID 1650339.
- ydjA, selD, topB, from promoter ydjAp, start -24 from ydjA, sequence tcagcaggaattgcggactgtgctgtaacaaaatccactctcgtgttaattttgtgaataAatatcacgacaggagttaat; ends at a mapped terminator. Strong evidence, PMID 1650339, 34475859.

Operon: ydjA-selD-topB
